Data on one enzyme class from the literature (BRENDA) (part 4 of 9)
Reaction: ATP + (deoxyribonucleotide)n-3'-hydroxyl + 5'-phospho-(deoxyribonucleotide)m = (deoxyribonucleotide)n+m + AMP + beta-nicotinamide D-nucleotide

Inhibitors (-) (continued):
- 5,7-diamino-2-tert-butyl-4-(1H-imidazol-1-yl)-4a,8a-dihydropyrido[2,3-d]pyrimidine-6-carbonitrile; Escherichia coli, Haemophilus influenzae, Staphylococcus aureus, Streptococcus pneumoniae [Murphy-Benenato 2015]
- 5,7-diamino-2-tert-butyl-4-(3H-1,2,4-triazol-3-yl)-4a,8a-dihydropyrido[2,3-d]pyrimidine-6-carbonitrile; Escherichia coli, Haemophilus influenzae, Staphylococcus aureus, Streptococcus pneumoniae [Murphy-Benenato 2015]
- 5,7-diamino-2-tert-butyl-4-(3H-pyrazol-3-yl)-4a,8a-dihydropyrido[2,3-d]pyrimidine-6-carbonitrile; Escherichia coli, Haemophilus influenzae, Staphylococcus aureus, Streptococcus pneumoniae [Murphy-Benenato 2015]
- 5,7-diamino-2-tert-butyl-4-(4,5-dihydro-1,3-oxazol-2-yl)-4a,8a-dihydropyrido[2,3-d]pyrimidine-6-carbonitrile; Escherichia coli, Haemophilus influenzae, Staphylococcus aureus, Streptococcus pneumoniae [Murphy-Benenato 2015]
- 5,7-diamino-2-tert-butyl-4-(4-cyanobutyl)-4a,8a-dihydropyrido[2,3-d]pyrimidine-6-carbonitrile; Escherichia coli, Haemophilus influenzae, Staphylococcus aureus, Streptococcus pneumoniae [Murphy-Benenato 2015]
- 5,7-diamino-2-tert-butyl-4-(4-methyl-1H-imidazol-1-yl)-4a,8a-dihydropyrido[2,3-d]pyrimidine-6-carbonitrile; Escherichia coli, Haemophilus influenzae, Staphylococcus aureus, Streptococcus pneumoniae [Murphy-Benenato 2015]
- 5,7-diamino-2-tert-butyl-4-(4H-1,2,3-triazol-4-yl)-4a,8a-dihydropyrido[2,3-d]pyrimidine-6-carbonitrile; Escherichia coli, Haemophilus influenzae, Staphylococcus aureus, Streptococcus pneumoniae [Murphy-Benenato 2015]
- 5,7-diamino-2-tert-butyl-4-(5-cyanopentyl)-4a,8a-dihydropyrido[2,3-d]pyrimidine-6-carbonitrile; Escherichia coli, Haemophilus influenzae, Staphylococcus aureus, Streptococcus pneumoniae [Murphy-Benenato 2015]
- 5,7-diamino-2-tert-butyl-4-(5-cyclohexylpentyl)-4a,8a-dihydropyrido[2,3-d]pyrimidine-6-carbonitrile; Escherichia coli, Haemophilus influenzae, Staphylococcus aureus, Streptococcus pneumoniae [Murphy-Benenato 2015]
- 5,7-diamino-2-tert-butyl-4-(methylsulfanyl)-4a,8a-dihydropyrido[2,3-d]pyrimidine-6-carbonitrile; Escherichia coli, Haemophilus influenzae, Staphylococcus aureus, Streptococcus pneumoniae [Murphy-Benenato 2015]
- 5,7-diamino-2-tert-butyl-4-(pyridin-2-yl)-4a,8a-dihydropyrido[2,3-d]pyrimidine-6-carbonitrile; Escherichia coli, Haemophilus influenzae, Staphylococcus aureus, Streptococcus pneumoniae [Murphy-Benenato 2015]
- 5,7-diamino-2-tert-butyl-4-(pyridin-3-yl)-4a,8a-dihydropyrido[2,3-d]pyrimidine-6-carbonitrile; Escherichia coli, Haemophilus influenzae, Staphylococcus aureus, Streptococcus pneumoniae [Murphy-Benenato 2015]
- 5,7-diamino-2-tert-butyl-4-(pyridin-4-yl)-4a,8a-dihydropyrido[2,3-d]pyrimidine-6-carbonitrile; Escherichia coli, Haemophilus influenzae, Staphylococcus aureus, Streptococcus pneumoniae [Murphy-Benenato 2015]
- 5,7-diamino-2-tert-butyl-4-(pyrimidin-4-yl)-4a,8a-dihydropyrido[2,3-d]pyrimidine-6-carbonitrile; Escherichia coli, Haemophilus influenzae, Staphylococcus aureus, Streptococcus pneumoniae [Murphy-Benenato 2015]
- 5,7-diamino-2-tert-butyl-4-(thiophen-2-yl)-4a,8a-dihydropyrido[2,3-d]pyrimidine-6-carbonitrile; Escherichia coli, Haemophilus influenzae, Staphylococcus aureus, Streptococcus pneumoniae [Murphy-Benenato 2015]
- 5,7-diamino-2-tert-butyl-4-(thiophen-3-yl)-4a,8a-dihydropyrido[2,3-d]pyrimidine-6-carbonitrile; Escherichia coli, Haemophilus influenzae, Staphylococcus aureus, Streptococcus pneumoniae [Murphy-Benenato 2015]
- 5,7-diamino-2-tert-butyl-4-[4-(hydroxymethyl)-1,3-thiazol-2-yl]-4a,8a-dihydropyrido[2,3-d]pyrimidine-6-carbonitrile; Escherichia coli, Haemophilus influenzae, Staphylococcus aureus, Streptococcus pneumoniae [Murphy-Benenato 2015]
- 5,7-diamino-2-tert-butyl-4-[4-(methoxymethyl)-1,3-thiazol-2-yl]-4a,8a-dihydropyrido[2,3-d]pyrimidine-6-carbonitrile; Escherichia coli, Haemophilus influenzae, Staphylococcus aureus, Streptococcus pneumoniae [Murphy-Benenato 2015]
- 5,7-diamino-2-tert-butyl-4-cyclopentyl-4a,8a-dihydropyrido[2,3-d]pyrimidine-6-carbonitrile; Escherichia coli, Haemophilus influenzae, Staphylococcus aureus, Streptococcus pneumoniae [Murphy-Benenato 2015]
- 5,7-diamino-2-tert-butyl-4-methyl-4a,8a-dihydropyrido[2,3-d]pyrimidine-6-carbonitrile; Escherichia coli, Haemophilus influenzae, Staphylococcus aureus, Streptococcus pneumoniae [Murphy-Benenato 2015]
- 5,7-diamino-2-tert-butyl-4-phenyl-4a,8a-dihydropyrido[2,3-d]pyrimidine-6-carbonitrile; Escherichia coli, Haemophilus influenzae, Staphylococcus aureus, Streptococcus pneumoniae [Murphy-Benenato 2015]
- 5,7-diamino-2-tert-butyl-4-propyl-4a,8a-dihydropyrido[2,3-d]pyrimidine-6-carbonitrile; Escherichia coli, Haemophilus influenzae, Staphylococcus aureus, Streptococcus pneumoniae [Murphy-Benenato 2015]
- 5,7-diamino-2-tert-butyl-4a,8a-dihydropyrido[2,3-d]pyrimidine-6-carbonitrile; Escherichia coli, Haemophilus influenzae, Staphylococcus aureus, Streptococcus pneumoniae [Murphy-Benenato 2015]
- 5,7-diamino-4a,8a-dihydropyrido[2,3-d]pyrimidine-6-carbonitrile; Escherichia coli, Haemophilus influenzae, Staphylococcus aureus, Streptococcus pneumoniae [Murphy-Benenato 2015]
- 5-(5,7-diamino-2-tert-butyl-6-cyano-4a,8a-dihydropyrido[2,3-d]pyrimidin-4-yl)thiophene-2-carboxylic acid; Escherichia coli, Haemophilus influenzae, Staphylococcus aureus, Streptococcus pneumoniae [Murphy-Benenato 2015]
- 5-([4-amino-2-[(4-methylcyclohexyl)oxy]-5-oxopyrido[2,3-d]pyrimidin-8(5H)-yl]methyl)thiophene-2-carboxylic acid; Escherichia coli [Wang 2012]
- 5-[[[(4-chlorophenyl)amino]carbonyl](phenylmethyl)amino]-5,6-dideoxy-1,2-O-(1-methylethylidene)-3-O-(phenylmethyl)-alpha-L-gluco-heptofuranuronic acid ethyl ester (IC50: 0.00965 mM); Mycobacterium tuberculosis [Srivastava 2005]
- 5-amino-3-(furan-2-yl)-1H-1,2,4-triazole-1-carboxamide; Haemophilus influenzae, Staphylococcus aureus, Streptococcus pneumoniae [Hale 2015]
- 6-(dibenzo[b,f][1,4]oxazepin-10(11H)-yl)-1-(piperidin-1-yl)hexan-2-ol; Mycobacterium tuberculosis [Yadav 2015]
- 6-chloro-2-methoxy-N-[4-(piperidin-1-yl)pentyl]acridin-9-amine; Escherichia coli [Akhoon 2011]
- 6-chloro-9-[[5-(diethylammonio)pentan-2-yl]amino]-2-methoxyacridinium; Escherichia coli [Akhoon 2011]
- 6-methyl-5-[(propan-2-yl)oxy][1,2,4]triazolo[1,5-a]pyrimidin-2-amine; Haemophilus influenzae, Staphylococcus aureus, Streptococcus pneumoniae [Hale 2015]
- 7-amino-2-tert-butyl-4-(1H-pyrrol-2-yl)-4a,8a-dihydropyrido[2,3-d]pyrimidine-6-carboxamide; Escherichia coli, Haemophilus influenzae, Staphylococcus aureus, Streptococcus pneumoniae [Murphy-Benenato 2015]
- 7-amino-2-tert-butyl-4-(1H-pyrrol-2-yl)pyrido[2,3-d]pyrimidine-6-carboxamide; Haemophilus influenzae, Staphylococcus aureus, Streptococcus pneumoniae [Hale 2015]
- 7-methoxy-6-methylpteridine-2,4-diamine; Escherichia coli [Surivet 2012]
- 8-hydroxy-2-methyl-3,4-dihydroquinoline-6-carboxamide; Haemophilus influenzae, Staphylococcus aureus, Streptococcus pneumoniae [Hale 2015]
- 8-hydroxyquinoline-2-carboxylic acid; Haemophilus influenzae, Staphylococcus aureus, Streptococcus pneumoniae [Hale 2015]
- 8-methoxy-2,3-dimethylquinoxalin-5-ol; Haemophilus influenzae, Staphylococcus aureus, Streptococcus pneumoniae [Hale 2015]
- 9-(3-chloro-3,5-dideoxy-beta-D-xylofuranosyl)-2-(cyclopentyloxy)-9H-purin-6-amine; Staphylococcus aureus, Streptococcus pneumoniae [Stokes 2011]
- 9-(3-chloro-3,5-dideoxy-beta-D-xylofuranosyl)-2-(spiro[2.2]pent-1-ylmethoxy)-9H-purin-6-amine; Staphylococcus aureus, Streptococcus pneumoniae [Stokes 2011]
- 9-(3-chloro-3-deoxy-beta-D-xylofuranosyl)-2-(cyclopentyloxy)-9H-purin-6-amine; Staphylococcus aureus, Streptococcus pneumoniae [Stokes 2011]
- ADP (inhibits adenylation reaction); Escherichia coli [Miesel 2007]
- adriamycin; Mycobacterium tuberculosis [Singh 2010]
- AMP; Haemophilus influenzae [Shapiro 2014]
- AMP (inhibits adenylation reaction); Escherichia coli [Miesel 2007]
- ATP (1 mM); Deinococcus radiodurans [Blasius 2007]
- ATP (inhibits adenylation reaction); Escherichia coli [Miesel 2007]
- cAMP (inhibits adenylation reaction); Escherichia coli [Miesel 2007]
- chaetochromin; Mycobacterium tuberculosis [Korycka-Machala 2017]
- Chloroquine; Mycobacterium tuberculosis [Dwivedi 2008]
- Chloroquine (effective inhibitor); Escherichia coli [Dwivedi 2008]
- Chloroquine diphosphate (IC50: 0.0014 mM); Staphylococcus aureus [Gul 2004]
- Chloroquinone; Mycobacterium tuberculosis [Singh 2010]
- deoxyribonucleotide; Streptococcus pneumoniae [Jahic 2012]
- doxorubicin (IC50: 0.0033 mM); Staphylococcus aureus [Gul 2004]
- doxorubicin (doxorubicin inhibits the ATP-dependent DNA ligase of bacteriophage T4 and the Escherichia coli NAD+-dependent ligase with a similar potency); Escherichia coli [Dwivedi 2008]
- ethyl 2-(5,7-diamino-2-tert-butyl-6-cyano-4a,8a-dihydropyrido[2,3-d]pyrimidin-4-yl)-1,3-thiazole-4-carboxylate; Escherichia coli, Haemophilus influenzae, Staphylococcus aureus, Streptococcus pneumoniae [Murphy-Benenato 2015]
- ethyl 2-(5,7-diamino-2-tert-butyl-6-cyano-4a,8a-dihydropyrido[2,3-d]pyrimidin-4-yl)-1,3-thiazole-5-carboxylate; Escherichia coli, Haemophilus influenzae, Staphylococcus aureus, Streptococcus pneumoniae [Murphy-Benenato 2015]
- ethyl 3-(1-benzyl-3-(4-chlorophenyl)ureido)-3-(6-(benzyloxy)-2,2-dimethyl-dihydro-5H-furo[3,2-d][1,3]dioxol-5-yl)propanoate; Mycobacterium tuberculosis [Dube 2008]
- ethyl 3-(3-benzoylthioureido)-3-(6-(benzyloxy)-2,2-dimethyl-dihydro-5H-furo[3,2-d][1,3]dioxol-5-yl)propanoate; Mycobacterium tuberculosis [Dube 2008]
- ethyl 4-amino-7-carbamoylthieno[3,2-c]pyridine-2-carboxylate; Enterococcus faecalis, Haemophilus influenzae, Staphylococcus aureus, Streptococcus pneumoniae [Murphy-Benenato 2014]
- ethyl-3-O-benzyl-5,6-dideoxy-1,2-O-(1-methylethylidene)-5-[[(phenylcarbonyl)carbamoyl]amino]-alpha-L-xylo-heptofuranuronate; Mycobacterium tuberculosis [Dwivedi 2008]
- ethyl-3-O-benzyl-5-[benzyl[(4-chlorophenyl)carbamoyl]amino]-5,6-dideoxy-1,2-O-(1-methylethylidene)-alpha-L-xylo-heptofuranuronate; Mycobacterium tuberculosis [Dwivedi 2008]
- hydroxychloroquine; Mycobacterium tuberculosis [Singh 2010]
- hydroxychloroquine (specific inhibitor of the Escherichia coli enzyme); Escherichia coli [Dwivedi 2008]
- KCl (inhibition by KCl occurs at greater than 30 mM (NH4)2SO); Haemophilus influenzae [Shapiro 2011]
- methotrexate (IC50 of 0.008 mg/ml); Streptococcus pneumoniae [Meier 2008]
- mitonafide (i.e. 3-nitro-N-(2-(dimethylamino)ethyl)-1,8-naphthalimide); Mycobacterium tuberculosis [Korycka-Machala 2017]
- Mn2+ (activation at 0.2-1.0 mM, inhibition at higher concentration); Escherichia coli [Maunders 1993]
- N'-(6-chloro-2-methoxyacridin-9-yl)-N,N-diethylbutane-1,4-diamine; Escherichia coli [Akhoon 2011]
- N'-(6-chloro-2-methoxyacridin-9-yl)-N,N-dimethylbutane-1,4-diamine; Escherichia coli [Akhoon 2011]
- N,N'-bis[4-((4-(diethylamino)-1-methylbutyl)amino)-quinoline-6-yl]sebacamide (powerful inhibitor, exhibits good inhibition at nanomolar concentrations); Escherichia coli [Dwivedi 2008]
- N,N'-bis[4-((4-(diethylamino)-1-methylbutyl)amino)-quinoline-8-yl]adipamide (powerful inhibitor, exhibits good inhibition at nanomolar concentrations); Escherichia coli [Dwivedi 2008]
- N,N'-bis[[(3aR,6S,6aR)-6-(benzyloxy)-2,2-dimethyltetrahydrofuro[2,3-d][1,3]dioxol-5-yl]methyl]dodecane-1,12-diamine; Mycobacterium tuberculosis [Dwivedi 2008]
- N,N-bis(4-aminobutyl)-N'-(6-chloro-2-methoxyacridin-9-yl)butane-1,4-diamine; Escherichia coli [Akhoon 2011]
- N,N-bis(4-aminobutyl)-N'-(6-chloro-2-methoxyacridin-9-yl)pentane-1,5-diamine; Escherichia coli [Akhoon 2011]
- N-(4-aminobutyl)-N-(3-aminopropyl)-N'-(6-chloro-2-methoxyacridin-9-yl)butane-1,4-diamine; Escherichia coli [Akhoon 2011]
- N-(4-aminobutyl)-N-(3-aminopropyl)-N'-(6-chloro-2-methoxyacridin-9-yl)pentane-1,5-diamine; Escherichia coli [Akhoon 2011]
- N-(4-aminobutyl)-N-[3-[(6-chloro-2-methoxyacridin-9-yl)amino]propyl]butane-1,4-diamine; Escherichia coli [Akhoon 2011]
- N-(6-chloro-2-methoxyacridin-9-yl)butane-1,4-diamine; Escherichia coli [Akhoon 2011]
- N-[6-piperidin-1-ylhexyl]-6,7-dihydrobenzo[b]indolo[2,3-d]thiepine (LX competes with NAD+ andf inhibits the enzyme with IC50 in the low micromolar range, LX exhibits around 15fold better inhibition of the Mycobacterium tuberculosis enzyme compared to the human DNA ligase); Mycobacterium tuberculosis [Dwivedi 2008]
- N1,N1-bis(2-chloroethyl)-N4-(6-chloro-2-methoxyacridin-9-yl)pentane-1,4-diamine; Escherichia coli [Akhoon 2011]
- N1-(7-chloro-[4]quinolyl)-N4,N4-bis-(2-hydroxy-ethyl)-1-methyl-butanediyldiamine (IC50: 0.046 mM); Mycobacterium tuberculosis [Srivastava 2005]
- N4-(7-chloro-7,8-dihydroquinolin-4-yl)-N1,N1-diethylpentane-1,4-diamine; Mycobacterium tuberculosis [Dube 2008]
- N4-(7-chloroquinolin-4-yl)-N1,N1-diethylpentame-1,4-diamine; Mycobacterium tuberculosis [Srivastava 2007]
- Na+ (above 20-150 mM); Thermus thermophilus [Takahashi 1984]
- NAD+ (inhibitory above 0.1 mM, activity is abolished at 0.5 mM); Escherichia coli [Sriskanda 2001b]
- nicotinamide mononucleotide; Haemophilus influenzae [Shapiro 2014]
- pinafide (i.e. 3-nitro-N-(2-(1-pyrrolidinyl)ethyl)-1,8-naphthalimide); Mycobacterium tuberculosis [Korycka-Machala 2017]
- putrescine; Mycobacterium tuberculosis [Singh 2010]
- pyridochromanone (IC50: 0.0006 mM); Mycobacterium tuberculosis [Gong 2004]
- pyridochromanones (differently substituted compounds tested and all found to be inhibitory, competitive with NAD+, inhibitory in nano-molar rage without affecting human DNA-ligase (ATP-depentend) activity); Escherichia coli [Brotz-Oesterhelt 2003]
- Quinacrine; Escherichia coli, Mycobacterium tuberculosis [Akhoon 2011, Pergolizzi 2015]
- Quinacrine (powerful inhibitor, exhibits good inhibition at nanomolar concentrations); Escherichia coli [Dwivedi 2008]
- Rp-cAMPS; Escherichia coli [Miesel 2007]
- Sp-cAMPS; Escherichia coli [Miesel 2007]
- tert-butyl 3-(7-amino-3-bromo-6-carbamoyl-1,8-naphthyridin-2-yl)azetidine-1-carboxylate; Escherichia coli [Surivet 2012]

Ki:
- 0.000032 mM for AMP (pH and temperature not specified in the publication); Haemophilus influenzae [Shapiro 2014]
- 0.000051 mM for deoxyribonucleotide (wild-type, 25°C, pH 7.5); Streptococcus pneumoniae [Jahic 2012]
- 0.000065 mM for deoxyribonucleotide (co-substrate: NAD+, mutant L75F, 25°C, pH 7.5); Streptococcus pneumoniae [Jahic 2012]
- 0.000066 mM for nicotinamide mononucleotide (pH and temperature not specified in the publication); Haemophilus influenzae [Shapiro 2014]
- 0.0014 mM for 2,4-diamino-7-dimethylamino-pyrimido[4,5-d]pyrimidine; Streptococcus pneumoniae [Meier 2008]
- 0.0942 mM for 1-(4-aminopiperidin-1-yl)-6-(dibenzo[b,e][1,4]oxazepin-5(11H)-yl)hexan-2-ol (pH and temperature not specified in the publication); Mycobacterium tuberculosis [Yadav 2015]
- 0.0977 mM for 1-(4-aminopiperidin-1-yl)-6-(6,7-dihydro-12H-benzo[2,3]oxepino[4,5-b]indol-12-yl)-hexane-2-ol (pH and temperature not specified in the publication); Mycobacterium tuberculosis [Yadav 2015]

IC50:
- 0.000007 mM for 5,7-diamino-2-tert-butyl-4-[4-(hydroxymethyl)-1,3-thiazol-2-yl]-4a,8a-dihydropyrido[2,3-d]pyrimidine-6-carbonitrile (at pH 7.4 and 20°C); Streptococcus pneumoniae [Murphy-Benenato 2015]
- 0.00001 mM for 2-(cyclopentyloxy)-3',5'-dideoxy-3'-[(3,5-dichlorophenyl)methyl]adenosine (pH and temperature not specified in the publication); Streptococcus pneumoniae [Pergolizzi 2016]
- 0.00001 mM for 2-(cyclopentyloxy)-5'-deoxy-3'-O-(3,4-dichlorobenzyl)adenosine (pH and temperature not specified in the publication); Streptococcus pneumoniae [Stokes 2011]
- 0.00001 mM for 2-amino[1,4]benzodioxino[2,3-b]pyridine-3-carboxamide (pH and temperature not specified in the publication); Haemophilus influenzae [Hale 2015]
- 0.00001 mM for 5'-deoxy-2-[(trans-4-methylcyclohexyl)oxy]adenosine (pH and temperature not specified in the publication); Mycoplasma pneumoniae [Pergolizzi 2016]
- 0.00001 mM for 5'-deoxy-5'-fluoro-2-[(trans-4-methylcyclohexyl)oxy]adenosine (IC50 less 0.00001 mM, pH 7.5, 22°C); Streptococcus pneumoniae [Mills 2011]
- 0.000013 mM for 5,7-diamino-2-tert-butyl-4-(4H-1,2,3-triazol-4-yl)-4a,8a-dihydropyrido[2,3-d]pyrimidine-6-carbonitrile (at pH 7.4 and 20°C); Streptococcus pneumoniae [Murphy-Benenato 2015]
- 0.000015 mM for 5,7-diamino-2-tert-butyl-4-cyclopentyl-4a,8a-dihydropyrido[2,3-d]pyrimidine-6-carbonitrile (at pH 7.4 and 20°C); Streptococcus pneumoniae [Murphy-Benenato 2015]
- 0.000019 mM for 2-(cyclopentyloxy)-5'-deoxyadenosine (pH 7.5, 22°C); Streptococcus pneumoniae [Mills 2011]
- 0.000019 mM for 4-([4-amino-2-[(2-methylcyclohexyl)oxy]-5-oxopyrido[2,3-d]pyrimidin-8(5H)-yl]methyl)benzoic acid (pH and temperature not specified in the publication); Escherichia coli [Wang 2012]
- 0.00002 mM for (4-amino-2-[(2-methylcyclohexyl)oxy]-5-oxopyrido[2,3-d]pyrimidin-8(5H)-yl)acetonitrile (pH and temperature not specified in the publication); Escherichia coli [Wang 2012]
- 0.00002 mM for 2,4-diamino-7-tert-butyl-4a,8a-dihydro-1,8-naphthyridine-3-carbonitrile (at pH 7.4 and 20°C); Streptococcus pneumoniae [Murphy-Benenato 2015]
- 0.00002 mM for 2-(cyclobutylmethoxy)-5'-deoxy-5'-fluoroadenosine (pH and temperature not specified in the publication); Mycoplasma pneumoniae [Pergolizzi 2016]
- 0.00002 mM for 2-(cyclopentyloxy)-5'-deoxyadenosine (pH and temperature not specified in the publication); Mycoplasma pneumoniae [Pergolizzi 2016]
- 0.00002 mM for 3'-chloro-3',5'-dideoxy-2-[(spiro[2.2]pentan-1-yl)methoxy]adenosine (pH and temperature not specified in the publication); Streptococcus pneumoniae [Pergolizzi 2016]
- 0.00002 mM for 4-amino-8-(cyclopent-3-en-1-ylmethyl)-2-[(2-methylcyclohexyl)oxy]pyrido[2,3-d]pyrimidin-5(8H)-one (pH and temperature not specified in the publication); Escherichia coli [Wang 2012]
- 0.00002 mM for 5,7-diamino-2-tert-butyl-4-(1,3-thiazol-2-yl)-4a,8a-dihydropyrido[2,3-d]pyrimidine-6-carbonitrile (at pH 7.4 and 20°C); Streptococcus pneumoniae [Murphy-Benenato 2015]
- 0.00002 mM for 5,7-diamino-2-tert-butyl-4-(4-methyl-1H-imidazol-1-yl)-4a,8a-dihydropyrido[2,3-d]pyrimidine-6-carbonitrile (at pH 7.4 and 20°C); Streptococcus pneumoniae [Murphy-Benenato 2015]
- 0.00002 mM for 5,7-diamino-2-tert-butyl-4-[4-(methoxymethyl)-1,3-thiazol-2-yl]-4a,8a-dihydropyrido[2,3-d]pyrimidine-6-carbonitrile (at pH 7.4 and 20°C); Streptococcus pneumoniae [Murphy-Benenato 2015]
- 0.00002 mM for 9-(3-chloro-3,5-dideoxy-beta-D-xylofuranosyl)-2-(spiro[2.2]pent-1-ylmethoxy)-9H-purin-6-amine (pH and temperature not specified in the publication); Streptococcus pneumoniae [Stokes 2011]
- 0.00002 mM for ethyl 2-(5,7-diamino-2-tert-butyl-6-cyano-4a,8a-dihydropyrido[2,3-d]pyrimidin-4-yl)-1,3-thiazole-4-carboxylate (at pH 7.4 and 20°C); Streptococcus pneumoniae [Murphy-Benenato 2015]
- 0.000021 mM for 2,4-diamino-7-tert-butyl-1,8-naphthyridine-3-carbonitrile (pH and temperature not specified in the publication); Streptococcus pneumoniae [Hale 2015]
- 0.000021 mM for 2-(cyclobutylmethoxy)-5'-deoxy-5'-fluoroadenosine (pH 7.5, 22°C); Streptococcus pneumoniae [Mills 2011]
- 0.000021 mM for 5,7-diamino-2-tert-butyl-4-(1H-imidazol-1-yl)-4a,8a-dihydropyrido[2,3-d]pyrimidine-6-carbonitrile (at pH 7.4 and 20°C); Streptococcus pneumoniae [Murphy-Benenato 2015]
- 0.000026 mM for 5,7-diamino-2-tert-butyl-4-(4,5-dihydro-1,3-oxazol-2-yl)-4a,8a-dihydropyrido[2,3-d]pyrimidine-6-carbonitrile (at pH 7.4 and 20°C); Streptococcus pneumoniae [Murphy-Benenato 2015]
- 0.000028 mM for 4-amino-2-[(2-methylcyclohexyl)oxy]-8-[(1R,5R)-7-oxo-6-oxabicyclo[3.2.1]oct-4-yl]pyrido[2,3-d]pyrimidin-5(8H)-one (pH and temperature not specified in the publication); Escherichia coli [Wang 2012]
- 0.000028 mM for 4-amino-8-(3-fluoro-2-hydroxypropyl)-2-[(2-methylcyclohexyl)oxy]pyrido[2,3-d]pyrimidin-5(8H)-one (pH and temperature not specified in the publication); Escherichia coli [Wang 2012]
- 0.00003 mM for 3'-chloro-3',5'-dideoxy-2-[(spiro[2.2]pentan-1-yl)methoxy]adenosine (pH and temperature not specified in the publication); Staphylococcus aureus [Pergolizzi 2016]
- 0.00003 mM for 7-amino-2-tert-butyl-4-(1H-pyrrol-2-yl)-4a,8a-dihydropyrido[2,3-d]pyrimidine-6-carboxamide (at pH 7.4 and 20°C); Haemophilus influenzae [Murphy-Benenato 2015]
- 0.00003 mM for 9-(3-chloro-3,5-dideoxy-beta-D-xylofuranosyl)-2-(spiro[2.2]pent-1-ylmethoxy)-9H-purin-6-amine (pH and temperature not specified in the publication); Staphylococcus aureus [Stokes 2011]
- 0.000031 mM for 5,7-diamino-2-tert-butyl-4-(3H-pyrazol-3-yl)-4a,8a-dihydropyrido[2,3-d]pyrimidine-6-carbonitrile (at pH 7.4 and 20°C); Streptococcus pneumoniae [Murphy-Benenato 2015]
- 0.000032 mM for 5,7-diamino-2-tert-butyl-4-(methylsulfanyl)-4a,8a-dihydropyrido[2,3-d]pyrimidine-6-carbonitrile (at pH 7.4 and 20°C); Streptococcus pneumoniae [Murphy-Benenato 2015]
- 0.000034 mM for 5-(5,7-diamino-2-tert-butyl-6-cyano-4a,8a-dihydropyrido[2,3-d]pyrimidin-4-yl)thiophene-2-carboxylic acid (at pH 7.4 and 20°C); Streptococcus pneumoniae [Murphy-Benenato 2015]
- 0.000035 mM for 2,4-diamino-7-tert-butyl-1,8-naphthyridine-3-carbonitrile (pH and temperature not specified in the publication); Staphylococcus aureus [Hale 2015]
- 0.000036 mM for 3-(4-amino-2-[(2-methylcyclohexyl)oxy]-5-oxopyrido[2,3-d]pyrimidin-8(5H)-yl)propanenitrile (pH and temperature not specified in the publication); Escherichia coli [Wang 2012]
- 0.000036 mM for 4-amino-2-[(2-methylcyclohexyl)oxy]-8-(1H-pyrazol-4-ylmethyl)pyrido[2,3-d]pyrimidin-5(8H)-one (pH and temperature not specified in the publication); Escherichia coli [Wang 2012]
- 0.000036 mM for 5,7-diamino-2-tert-butyl-4-(1H-imidazol-1-yl)-4a,8a-dihydropyrido[2,3-d]pyrimidine-6-carbonitrile (at pH 7.4 and 20°C); Staphylococcus aureus [Murphy-Benenato 2015]
- 0.000037 mM for 7-amino-2-tert-butyl-4-(1H-pyrrol-2-yl)-4a,8a-dihydropyrido[2,3-d]pyrimidine-6-carboxamide (at pH 7.4 and 20°C); Streptococcus pneumoniae [Murphy-Benenato 2015]
- 0.000038 mM for 4-amino-8-[[(4S)-4-hydroxytetrahydrofuran-3-yl]methyl]-2-[(2-methylcyclohexyl)oxy]pyrido[2,3-d]pyrimidin-5(8H)-one (pH and temperature not specified in the publication); Escherichia coli [Wang 2012]
- 0.000038 mM for 5'-deoxy-2-(spiro[2.2]pent-1-ylmethoxy)adenosine (pH 7.5, 22°C); Haemophilus influenzae [Mills 2011]
- 0.000039 mM for 4-amino-8-[(1S,2S)-2-hydroxycyclopentyl]-2-[(4-methylcyclohexyl)oxy]pyrido[2,3-d]pyrimidin-5(8H)-one (pH and temperature not specified in the publication); Escherichia coli [Wang 2012]
- 0.000039 mM for 5'-deoxy-5'-fluoro-2-[(trans-4-methylcyclohexyl)oxy]adenosine (pH 7.5, 22°C); Haemophilus influenzae [Mills 2011]
- 0.00004 mM for 2,4-diamino-7-tert-butyl-4a,8a-dihydro-1,8-naphthyridine-3-carbonitrile (at pH 7.4 and 20°C); Staphylococcus aureus [Murphy-Benenato 2015]
- 0.00004 mM for 2-[(decahydronaphthalen-2-yl)oxy]-5'-deoxyadenosine (pH and temperature not specified in the publication); Streptococcus pneumoniae [Pergolizzi 2016]
- 0.00004 mM for 2-amino-7-fluoro-5-oxo-5H-chromeno[2,3-b]pyridine-3-carboxamide; Escherichia coli [Dwivedi 2008]
- 0.00004 mM for 3'-chloro-2-(cyclopentyloxy)-3',5'-dideoxyadenosine (pH and temperature not specified in the publication); Staphylococcus aureus, Streptococcus pneumoniae [Pergolizzi 2016]
- 0.00004 mM for 4-amino-8-[[(2R)-2-hydroxycyclopentyl]methyl]-2-[(2-methylcyclohexyl)oxy]pyrido[2,3-d]pyrimidin-5(8H)-one (pH and temperature not specified in the publication); Escherichia coli [Wang 2012]
- 0.00004 mM for 5'-deoxy-2-[(spiro[2.2]pentan-1-yl)methoxy]adenosine (pH and temperature not specified in the publication); Streptococcus pneumoniae [Pergolizzi 2016]
- 0.00004 mM for 5'-deoxy-5'-fluoro-2-[(trans-4-methylcyclohexyl)oxy]adenosine (wild-type, 25°C, pH 7.5); Streptococcus pneumoniae [Jahic 2012]
- 0.00004 mM for 9-(3-chloro-3,5-dideoxy-beta-D-xylofuranosyl)-2-(cyclopentyloxy)-9H-purin-6-amine (pH and temperature not specified in the publication); Staphylococcus aureus, Streptococcus pneumoniae [Stokes 2011]
- 0.000041 mM for 4-amino-2-[(4-chlorocyclohexyl)oxy]-8-[(1R)-2-hydroxycyclopentyl]pyrido[2,3-d]pyrimidin-5(8H)-one (pH and temperature not specified in the publication); Escherichia coli [Wang 2012]
- 0.000042 mM for 5,7-diamino-2-tert-butyl-4-(4H-1,2,3-triazol-4-yl)-4a,8a-dihydropyrido[2,3-d]pyrimidine-6-carbonitrile (at pH 7.4 and 20°C); Staphylococcus aureus [Murphy-Benenato 2015]
- 0.000043 mM for 5,7-diamino-2-tert-butyl-4-propyl-4a,8a-dihydropyrido[2,3-d]pyrimidine-6-carbonitrile (at pH 7.4 and 20°C); Streptococcus pneumoniae [Murphy-Benenato 2015]
- 0.000044 mM for 5,7-diamino-2-tert-butyl-4-(4-cyanobutyl)-4a,8a-dihydropyrido[2,3-d]pyrimidine-6-carbonitrile (at pH 7.4 and 20°C); Streptococcus pneumoniae [Murphy-Benenato 2015]
- 0.000044 mM for 5,7-diamino-2-tert-butyl-4-(thiophen-2-yl)-4a,8a-dihydropyrido[2,3-d]pyrimidine-6-carbonitrile (at pH 7.4 and 20°C); Streptococcus pneumoniae [Murphy-Benenato 2015]
- 0.0000488 mM for (3S)-3-[4-amino-2-[(4-methylcyclohexyl)oxy]-5-oxopyrido[2,3-d]pyrimidin-8(5H)-yl]-4-hydroxycyclopentanecarboxamide (pH and temperature not specified in the publication); Escherichia coli [Wang 2012]
- 0.00005 mM for 2-(cyclobutylmethoxy)-5'-deoxy-5'-fluoroadenosine (pH and temperature not specified in the publication); Streptococcus pneumoniae [Stokes 2011, Pergolizzi 2016]
- 0.00005 mM for 5'-deoxy-2-[(trans-4-methylcyclohexyl)oxy]adenosine (pH and temperature not specified in the publication); Streptococcus pneumoniae [Stokes 2011, Pergolizzi 2016]
- 0.000051 mM for (3S)-3-[4-amino-2-[(4-methylcyclohexyl)oxy]-5-oxopyrido[2,3-d]pyrimidin-8(5H)-yl]-4-hydroxycyclopentanecarboxylic acid (pH and temperature not specified in the publication); Escherichia coli [Wang 2012]
- 0.000052 mM for 2-(cyclobutylmethoxy)-5'-deoxy-5'-fluoroadenosine (pH 7.5, 22°C); Haemophilus influenzae [Mills 2011]
- 0.000057 mM for 4-amino-8-(2-hydroxyethyl)-2-(2-methylcyclohexyl)pyrido[2,3-d]pyrimidin-5(8H)-one (pH and temperature not specified in the publication); Escherichia coli [Wang 2012]
- 0.000057 mM for 5,7-diamino-2-tert-butyl-4-(1,3-thiazol-2-yl)-4a,8a-dihydropyrido[2,3-d]pyrimidine-6-carbonitrile (at pH 7.4 and 20°C); Staphylococcus aureus [Murphy-Benenato 2015]
- 0.000059 mM for 5,7-diamino-2-tert-butyl-4-(methylsulfanyl)-4a,8a-dihydropyrido[2,3-d]pyrimidine-6-carbonitrile (at pH 7.4 and 20°C); Staphylococcus aureus [Murphy-Benenato 2015]
- 0.00006 mM for 2-(cyclobutylmethoxy)-5'-deoxy-5'-fluoroadenosine (pH and temperature not specified in the publication); Staphylococcus aureus [Stokes 2011, Pergolizzi 2016]
- 0.00006 mM for 2-[(bicyclo[3.1.0]hexan-3-yl)oxy]-5'-deoxyadenosine (pH and temperature not specified in the publication); Streptococcus pneumoniae [Pergolizzi 2016]
- 0.00006 mM for 5'-deoxy-2-(spiro[2.2]pent-1-ylmethoxy)adenosine (pH 7.5, 22°C); Mycoplasma pneumoniae [Mills 2011]
- 0.00006 mM for 5'-deoxy-2-[(spiro[2.2]pentan-1-yl)methoxy]adenosine (pH and temperature not specified in the publication); Staphylococcus aureus, Mycoplasma pneumoniae [Pergolizzi 2016]
- 0.000062 mM for 5'-deoxy-2-(spiro[2.2]pent-1-ylmethoxy)adenosine (pH 7.5, 22°C); Streptococcus pneumoniae [Mills 2011]
- 0.000063 mM for 2-(cyclobutylmethoxy)-5'-deoxy-5'-fluoroadenosine (pH 7.5, 22°C); Mycoplasma pneumoniae [Mills 2011]
- 0.000063 mM for 4-amino-2-(cyclopentylsulfanyl)-8-[(1R)-2-hydroxycyclopentyl]pyrido[2,3-d]pyrimidin-5(8H)-one (pH and temperature not specified in the publication); Escherichia coli [Wang 2012]
- 0.000067 mM for 2-amino[1,4]benzodioxino[2,3-b]pyridine-3-carboxamide (pH and temperature not specified in the publication); Staphylococcus aureus [Hale 2015]
- 0.000067 mM for 5,7-diamino-2-tert-butyl-4-methyl-4a,8a-dihydropyrido[2,3-d]pyrimidine-6-carbonitrile (at pH 7.4 and 20°C); Streptococcus pneumoniae [Murphy-Benenato 2015]
- 0.000068 mM for 4-amino-8-[(3,4-dihydroxycyclopentyl)methyl]-2-[(2-methylcyclohexyl)oxy]pyrido[2,3-d]pyrimidin-5(8H)-one (pH and temperature not specified in the publication); Escherichia coli [Wang 2012]
- 0.000068 mM for 5,7-diamino-2-tert-butyl-4-(4-methyl-1H-imidazol-1-yl)-4a,8a-dihydropyrido[2,3-d]pyrimidine-6-carbonitrile (at pH 7.4 and 20°C); Staphylococcus aureus [Murphy-Benenato 2015]
- 0.00007 mM for 2-(butylsulfanyl)adenosine (pH and temperature not specified in the publication); Mycoplasma pneumoniae [Pergolizzi 2016]
- 0.00007 mM for 2-(cyclopentyloxy)-3',5'-dideoxy-5'-fluoro-3'-(1H-triaziren-1-yl)adenosine (pH and temperature not specified in the publication); Streptococcus pneumoniae [Pergolizzi 2016]
- 0.00007 mM for 2-(cyclopentyloxy)-9-[3,5-dideoxy-5-fluoro-3-(2l5-triaz-1-en-2-yn-1-yl)-b-D-xylofuranosyl]-9H-purin-6-amine (pH and temperature not specified in the publication); Streptococcus pneumoniae [Stokes 2011]
- 0.000075 mM for 2-(butylsulfanyl)adenosine (pH 7.5, 22°C); Streptococcus pneumoniae [Mills 2011]
- 0.000076 mM for 2-(cyclobutylmethoxy)-5'-deoxy-5'-fluoroadenosine (pH 7.5, 22°C); Staphylococcus aureus [Mills 2011]
- 0.000076 mM for 2-(cyclopentyloxy)-5'-deoxyadenosine (pH 7.5, 22°C); Haemophilus influenzae [Mills 2011]
- 0.000076 mM for 4-amino-8-[(2S,5S)-2,5-dihydroxycyclopentyl]-2-[(4-methylcyclohexyl)oxy]pyrido[2,3-d]pyrimidin-5(8H)-one (pH and temperature not specified in the publication); Escherichia coli [Wang 2012]
- 0.000077 mM for 7-amino-2-tert-butyl-4-(1H-pyrrol-2-yl)-4a,8a-dihydropyrido[2,3-d]pyrimidine-6-carboxamide (at pH 7.4 and 20°C); Staphylococcus aureus, Escherichia coli [Murphy-Benenato 2015]
- 0.000079 mM for 4-amino-8-(2,3-dihydroxypropyl)-2-[(2-methylcyclohexyl)oxy]pyrido[2,3-d]pyrimidin-5(8H)-one (pH and temperature not specified in the publication); Escherichia coli [Wang 2012]
- 0.00008 mM for 2-(butylsulfanyl)adenosine (pH and temperature not specified in the publication); Staphylococcus aureus [Stokes 2011, Pergolizzi 2016]
- 0.00008 mM for 2-(cyclobutylmethoxy)-5'-deoxy-5'-fluoroadenosine (pH and temperature not specified in the publication); Haemophilus influenzae [Pergolizzi 2016]
- 0.00008 mM for 2-(cyclopentyloxy)-5'-deoxyadenosine (pH and temperature not specified in the publication); Streptococcus pneumoniae [Pergolizzi 2016]
- 0.00008 mM for 2-[(decahydronaphthalen-2-yl)oxy]adenosine (pH and temperature not specified in the publication); Streptococcus pneumoniae [Pergolizzi 2016]
- 0.00008 mM for 2-amino-7,8-difluoro-5-oxo-5H-chromeno[2,3-b]pyridine-3-carboxamide; Escherichia coli [Dwivedi 2008]

Enzyme: EC 6.5.1.2: DNA ligase (NAD+).

References:
[Maunders 1993] Maunders, M.J. DNA and RNA ligases (EC 6.5.1.1, EC 6.5.1.2, and EC 6.5.1.3) (1993), Methods Mol. Biol., 16, 213-230.
[Takahashi 1984] Takahashi, M.; Yamaguchi, E.; Uchida, T. Thermophilic DNA ligase. Purification and properties of the enzyme from Thermus thermophilus HB8 (1984), J. Biol. Chem., 259, 10041-10047.
[Brotz-Oesterhelt 2003] Brotz-Oesterhelt, H.; Knezevic, I.; Bartel, S.; Lampe, T.; Warnecke-Eberz, U.; Ziegelbauer, K.; Habich, D.; Labischinski, H. Specific and potent inhibition of NAD+-dependent DNA ligase by pyridochromanones (2003), J. Biol. Chem., 278, 39435-39442.
[Sriskanda 2001b] Sriskanda, V.; Shuman, S. A second NAD+-dependent DNA ligase (LigB) in Escherichia coli (2001), Nucleic Acids Res., 29, 4930-4934.
[Gul 2004] Gul, S.; Brown, R.; May, E.; Mazzulla, M.; Smyth, M.G.; Berry, C.; Morby, A.; Powell, D.J. Staphylococcus aureus DNA ligase: characterization of its kinetics of catalysis and development of a high-throughput screening compatible chemiluminescent hybridization protection assay (2004), Biochem. J., 383, 551-559.
[Gong 2004] Gong, C.; Martins, A.; Bongiorno, P.; Glickman, M.; Shuman, S. Biochemical and genetic analysis of the four DNA ligases of mycobacteria (2004), J. Biol. Chem., 279, 20594-20606.
[Srivastava 2005] Srivastava, S.K.; Tripathi, R.P.; Ramachandran, R. NAD+-dependent DNA ligase (Rv3014c) from Mycobacterium tuberculosis. Crystal structure of the adenylation domain and identification of novel inhibitors (2005), J. Biol. Chem., 280, 30273-30281.
[Miesel 2007] Miesel, L.; Kravec, C.; Xin, A.T.; McMonagle, P.; Ma, S.; Pichardo, J.; Feld, B.; Barrabee, E.; Palermo, R. A high-throughput assay for the adenylation reaction of bacterial DNA ligase (2007), Anal. Biochem., 366, 9-17.
[Blasius 2007] Blasius, M.; Buob, R.; Shevelev, I.V.; Hubscher, U. Enzymes involved in DNA ligation and end-healing in the radioresistant bacterium Deinococcus radiodurans (2007), BMC Mol. Biol., 8, 69.
[Srivastava 2007] Srivastava, S.K.; Dube, D.; Kukshal, V.; Jha, A.K.; Hajela, K.; Ramachandran, R. NAD+-dependent DNA ligase (Rv3014c) from Mycobacterium tuberculosis: novel structure-function relationship and identification of a specific inhibitor (2007), Proteins, 69, 97-111.
[Meier 2008] Meier, T.I.; Yan, D.; Peery, R.B.; McAllister, K.A.; Zook, C.; Peng, S.B.; Zhao, G. Identification and characterization of an inhibitor specific to bacterial NAD+-dependent DNA ligases (2008), FEBS J., 275, 5258-5271.
[Dube 2008] Dube, D.; Kukshal, V.; Srivastava, S.K.; Tripathi, R.P.; Ramachandran, R. NAD+-dependent DNA ligase (Rv3014c) from M. tuberculosis: Strategies for inhibitor design (2008), Med. Chem. Res., 17, 189-198.
[Dwivedi 2008] Dwivedi, N.; Dube, D.; Pandey, J.; Singh, B.; Kukshal, V.; Ramachandran, R.; Tripathi, R.P. NAD+-dependent DNA ligase: a novel target waiting for the right inhibitor (2008), Med. Res. Rev., 28, 545-568.
[Singh 2010] Singh, V.; Somvanshi, P. Toward the virtual screening of potential drugs in the homology modeled NAD+ dependent DNA ligase from Mycobacterium tuberculosis (2010), Protein Pept. Lett., 17, 269-276.
[Mills 2011] Mills, S.D.; Eakin, A.E.; Buurman, E.T.; Newman, J.V.; Gao, N.; Huynh, H.; Johnson, K.D.; Lahiri, S.; Shapiro, A.B.; Walkup, G.K.; Yang, W.; Stokes, S.S. Novel bacterial NAD+-dependent DNA ligase inhibitors with broad-spectrum activity and antibacterial efficacy in vivo (2011), Antimicrob. Agents Chemother., 55, 1088-1096.
[Shapiro 2011] Shapiro, A.B.; Eakin, A.E.; Walkup, G.K.; Rivin, O. A high-throughput fluorescence resonance energy transfer-based assay for DNA ligase (2011), J. Biomol. Screen., 16, 486-493.
[Akhoon 2011] Akhoon, B.A.; Gupta, S.K.; Dhaliwal, G.; Srivastava, M.; Gupta, S.K. Virtual screening of specific chemical compounds by exploring E.coli NAD+-dependent DNA ligase as a target for antibacterial drug discovery (2011), J. Mol. Model., 17, 265-273.
[Jahic 2012] Jahic, H.; Liu, C.F.; Thresher, J.; Livchak, S.; Wang, H.; Ehmann, D.E. The kinetic mechanism of S. pneumoniae DNA ligase and inhibition by adenosine-based antibacterial compounds (2012), Biochem. Pharmacol., 84, 654-660.
[Stokes 2011] Stokes, S.S.; Huynh, H.; Gowravaram, M.; Albert, R.; Cavero-Tomas, M.; Chen, B.; Harang, J.; Loch, J.T.; Lu, M.; Mullen, G.B.; Zhao, S.; Liu, C.F.; Mills, S.D. Discovery of bacterial NAD+-dependent DNA ligase inhibitors: optimization of antibacterial activity (2011), Bioorg. Med. Chem. Lett., 21, 4556-4560.
[Wang 2012] Wang, T.; Duncan, L.; Gu, W.; ODowd, H.; Wei, Y.; Perola, E.; Parsons, J.; Gross, C.H.; Moody, C.S.; Arends, S.J.; Charifson, P.S. Design, synthesis and biological evaluation of potent NAD+-dependent DNA ligase inhibitors as potential antibacterial agents. Part 2: 4-amino-pyrido[2,3-d]pyrimidin-5(8H)-ones (2012), Bioorg. Med. Chem. Lett., 22, 3699-3703.
[Surivet 2012] Surivet, J.P.; Lange, R.; Hubschwerlen, C.; Keck, W.; Specklin, J.L.; Ritz, D.; Bur, D.; Locher, H.; Seiler, P.; Strasser, D.S.; Prade, L.; Kohl, C.; Schmitt, C.; Chapoux, G.; Ilhan, E.; Ekambaram, N.; Athanasiou, A.; Knezevic, A.; Sabato, D.; Chambovey, A.; Gaertner, M.; Enderlin, M.; Boehme, M.; Sipp, S.i.p.p.e. Structure-guided design, synthesis and biological evaluation of novel DNA ligase inhibitors with in vitro and in vivo anti-staphylococcal activity (2012), Bioorg. Med. Chem. Lett., 22, 6705-6711.
[Murphy-Benenato 2014] Murphy-Benenato, K.; Wang, H.; McGuire, H.M.; Davis, H.E.; Gao, N.; Prince, D.B.; Jahic, H.; Stokes, S.S.; Boriack-Sjodin, P.A. Identification through structure-based methods of a bacterial NAD(+)-dependent DNA ligase inhibitor that avoids known resistance mutations (2014), Bioorg. Med. Chem. Lett., 24, 360-366.
[Murphy-Benenato 2015] Murphy-Benenato, K.E.; Gingipalli, L.; Boriack-Sjodin, P.A.; Martinez-Botella, G.; Carcanague, D.; Eyermann, C.J.; Gowravaram, M.; Harang, J.; Hale, M.R.; Ioannidis, G.; Jahic, H.; Johnstone, M.; Kutschke, A.; Laganas, V.A.; Loch, J.T.; Miller, M.D.; Oguto, H.; Patel, S.J. Negishi cross-coupling enabled synthesis of novel NAD+-dependent DNA ligase inhibitors and SAR development (2015), Bioorg. Med. Chem. Lett., 25, 5172-5177 .
[Pergolizzi 2016] Pergolizzi, G.; Wagner, G.K.; Bowater, R.P. Biochemical and structural characterisation of DNA ligases from bacteria and archaea (2016), Biosci. Rep., 36, e00391 .
[Shapiro 2014] Shapiro, A.B. Complete steady-state rate equation for DNA ligase and its use for measuring product kinetic parameters of NAD+-dependent DNA ligase from Haemophilus influenzae (2014), BMC Res. Notes, 7, 287 .
[Korycka-Machala 2017] Korycka-Machala, M.; Nowosielski, M.; Kuron, A.; Rykowski, S.; Olejniczak, A.; Hoffmann, M.; Dziadek, J. Naphthalimides selectively inhibit the activity of bacterial, replicative DNA ligases and display bactericidal effects against tubercle bacilli (2017), Molecules, 22, pii: E154 .
[Yadav 2015] Yadav, N.; Khanam, T.; Shukla, A.; Rai, N.; Hajela, K.; Ramachandran, R. Tricyclic dihydrobenzoxazepine and tetracyclic indole derivatives can specifically target bacterial DNA ligases and can distinguish them from human DNA ligase I (2015), Org. Biomol. Chem., 13, 5475-5487 .
[Pergolizzi 2015] Pergolizzi, G.; Cominetti, M.M.; Butt, J.N.; Field, R.A.; Bowater, R.P.; Wagner, G.K. Base-modified NAD and AMP derivatives and their activity against bacterial DNA ligases (2015), Org. Biomol. Chem., 13, 6380-6398 .
[Hale 2015] Hale, M.; Brassington, C.; Carcanague, D.; Embrey, K.; Eyermann, C.; Giacobbe, R.; Gingipalli, L.; Gowravaram, M.; Harang, J.; Howard, T.; Ioannidis, G.; Jahic, H.; Kutschke, A.; Laganas, V.; Loch, J.; Miller, M.; Murphy-Benenato, K.; Oguto, H.; Otterbein, L-; Patel, S.J.; Sapiro, A.B.; Boriack-Sjodin, A. From fragments to leads Novel bacterial NAD+-dependent DNA ligase inhibitors (2015), Tetrahedron Lett., 56, 3108-3112 .